an inositol-1-phosphoceramide (cpd40199) in ModelSEED biochemistry

formula C10H17NO11PR2, charge -1; SMILES *C(=O)N[C@@H](COP(=O)([O-])O[C@@H]1[C@H](O)[C@H](O)[C@@H](O)[C@H](O)[C@H]1O)[C@@H](*)O

Synonyms: an inositol-p-ceramide; an inositol-phosphoceramide; ceramide phosphoinositol; ceramide phosphoinositol(1-); inositol phosphoceramide

MetaCyc Inositol-Phosphoceramides; ChEBI 64916

Formed in:
- L-1-phosphatidyl-inositols + an N-acyl-sphingoid base <=> a 1,2-diacyl-sn-glycerol + an inositol-1-phosphoceramide (rxn53923)
- Ceramides + L-1-phosphatidyl-inositols <=> 1,2-Diacyl-sn-glycerol + an inositol-1-phosphoceramide (rxn57807)
Consumed in:
- H2O + an inositol-1-phosphoceramide <=> H+ + Inositol 1-phosphate + an N-acyl-sphingoid base (rxn53947)
- GDP-mannose + an inositol-1-phosphoceramide <=> GDP + H+ + a mannosylinositol-1-phospho-N-acyl-sphingoid base (rxn53997)
- GDP-mannose + an inositol-1-phosphoceramide <=> GDP + H+ + an alpha-mannosylinositol-1-phosphoceramide (rxn56070)